Quetiapine H1-Antihistamine Action (SMP0062884, PW063841)

Organism: Homo sapiens
Category: Metabolite Pathway / Drug Action

Summary
Quetiapine is a tricyclic H1-antihistamine. H1-antihistamines interfere with the agonist action of histamine at the H1 receptor and are administered to attenuate inflammatory process in order to treat conditions such as allergic rhinitis, allergic conjunctivitis, and urticaria. Reducing the activity of the NF-κB immune response transcription factor through the phospholipase C and the phosphatidylinositol (PIP2) signalling pathways also decreases antigen presentation and the expression of pro-inflammatory cytokines, cell adhesion molecules, and chemotactic factors. Furthermore, lowering calcium ion concentration leads to increased mast cell stability which reduces further histamine release. First-generation antihistamines readily cross the blood-brain barrier and cause sedation and other adverse central nervous system (CNS) effects (e.g. nervousness and insomnia). Second-generation antihistamines are more selective for H1-receptors of the peripheral nervous system (PNS) and do not cross the blood-brain barrier. Consequently, these newer drugs elicit fewer adverse drug reactions.

Reactions and transport
1. Transport: Calcium [Endoplasmic Reticulum] => Calcium [Cytoplasm]; transporter: Inositol 1,4,5-trisphosphate receptor type 1 (ITPR1)
2. Histamine H1 receptor (Homo sapiens)_Gαq (Homo sapiens)_Guanosine diphosphate_Gβγ (Homo sapiens) (HRH1, GNAQ, GNB1, GNG2) => Histamine_Histamine H1 receptor (Homo sapiens) (HRH1) + Guanosine triphosphate_Gαq (Homo sapiens) (GNAQ) + Gβγ (GNB1, GNG2); in Cell Membrane
3. Water + phosphatidylinositol 4,5-bisphosphate => 1,2-diacyl-sn-glycerol + Inositol 1,4,5-trisphosphate; enzyme: 1-phosphatidylinositol 4,5-bisphosphate phosphodiesterase beta-1 (PLCB1); in Cell Membrane

Regulation
[Guanosine triphosphate:Gαq] activates (+) Phospholipase C, beta 1
Histamine activates (+) [Histamine H1 receptor:Gαq:Guanosine diphosphate:Gβγ]
1,2-Diacyl-sn-glycerol activates (+) protein kinase C beta
Inositol 1,4,5-trisphosphate activates (+) Inositol 1,4,5-trisphosphate receptor type 1 (ITPR1)
protein kinase C beta activates (+) Nuclear factor NF-kappa-B p105 subunit (NFKB1)
Calcium activates (+) protein kinase C beta
Quetiapine inhibits (-) [Histamine:Histamine H1 receptor]

Linked pathways
Mast Cells Release Histamine via Histamine

Proteins
Gβ (GNB1, P62873); Protein kinase C beta type (PRKCB, P05771); Inositol 1,4,5-trisphosphate receptor type 1 (ITPR1, Q14643); Guanine nucleotide-binding protein G(q) subunit alpha (GNAQ, P50148); 1-phosphatidylinositol 4,5-bisphosphate phosphodiesterase beta-1 (PLCB1, Q9NQ66); Gγ (GNG2, P59768); Nuclear factor NF-kappa-B p105 subunit (NFKB1, P19838); Histamine H1 receptor (HRH1, P35367)

Metabolites
1,2-diacyl-sn-glycerol; Calcium; Guanosine diphosphate; Guanosine triphosphate; Histamine; Inositol 1,4,5-trisphosphate; Quetiapine; Water; phosphatidylinositol 4,5-bisphosphate

References
PMID 22035879, PMID 7913608, PMID 2174351, PMID 11118617, PMID 10760467, PMID 9628581, PMID 27108799, PMID 3095147, PMID 16710414, PMID 10833460, PMID 17974005